Relations of Homo sapiens KRT16P6 in Comparative Toxicogenomics Database, through Pathway Commons

KRT16P6 is affected by 17beta-estradiol [PMID 25321415]; sodium arsenite [PMID 34032870].